Type: protein
Organism: Homo sapiens

Curated causal relations that act on it:
1. HBA1 (Hemoglobin subunit alpha) down-regulates the activity of [this protein] (indirect).
  Evidence (PMID 15367436; Homo sapiens; Regulation of binding): Incubation of hemoglobin, recombinant and from lysed erythrocytes, with normal plasma revealed an [this protein] inhibitory effect at hemoglobin concentrations of 2 g/L or higher.
2. HBB (Hemoglobin subunit beta) down-regulates the activity of [this protein] (indirect).
  Evidence (PMID 15367436; Homo sapiens; Regulation of binding): Incubation of hemoglobin, recombinant and from lysed erythrocytes, with normal plasma revealed an [this protein] inhibitory effect at hemoglobin concentrations of 2 g/L or higher.

Regulated entity: ADAMTS13
Identifier: Q76LX8
Protein name: A disintegrin and metalloproteinase with thrombospondin motifs 13